Protein lipoylation via endogenous pathway in Arthroderma otae (strain ATCC MYA-4605 / CBS 113480) (Microsporum canis)

Class: Protein modification

Sub-pathway: protein N(6)-(lipoyl)lysine from octanoyl-[acyl-carrier-protein]
Step 2 of 2: Lipoyl synthase, mitochondrial, gene MCYG_08114, UniProt C5FZJ2, EC 2.8.1.8
  [[Fe-S] cluster scaffold protein carrying a second [4Fe-4S](2+) cluster] + N(6)-octanoyl-L-lysyl-[protein] + 2 oxidized [2Fe-2S]-[ferredoxin] + 2 S-adenosyl-L-methionine + 4 H(+) = [[Fe-S] cluster scaffold protein] + N(6)-[(R)-dihydrolipoyl]-L-lysyl-[protein] + 4 Fe(3+) + 2 hydrogen sulfide + 2 5'-deoxyadenosine + 2 L-methionine + 2 reduced [2Fe-2S]-[ferredoxin] [RHEA:16585]
  Cofactors: [4Fe-4S] cluster
  Location: Mitochondrion
  Function: Catalyzes the radical-mediated insertion of two sulfur atoms into the C-6 and C-8 positions of the octanoyl moiety bound to the lipoyl domains of lipoate-dependent enzymes, thereby converting the octanoylated domains into lipoylated derivatives.
  Evidence for the pathway: by sequence model
